Regulated entity: EEF1E1
Type: protein
Organism: Homo sapiens
Identifier: O43324
Protein name: Eukaryotic translation elongation factor 1 epsilon-1

Curated causal relations that act on it:
1. UBE3A (Ubiquitin-protein ligase E3A) down-regulates the quantity of EEF1E1 by ubiquitination.
  Evidence (PMID 30020076; Homo sapiens): These results strongly suggest that Ube3a decreases p18 levels via ubiquitination followed by proteasomal degradation. We demonstrate that Ube3a directly ubiquitinates p18 and targets it for proteasomal degradation, which normally limits mTORC1 signaling and activity dependent synaptic remodeling.